RHEA:86259: [protein]-C-terminal carboxyl phosphoethanolamide-(1-radyl-2-octadecanoyl)-GPI(deacylinositol-H7) + H2O = [protein]-C-terminal carboxyl phosphoethanolamide-glycosylinositol-1-phosphate (deacylinositol-H7) + 1-radyl-2-octadecanoyl-sn-glycerol + H(+)

Participants:
- [protein]-C-terminal carboxyl phosphoethanolamide-(1-radyl-2-octadecanoyl)-GPI(deacylinositol-H7): GENERIC:20747; reactive part a 6-[amino acid carboxyl end amidated-6-phosphoethanolamine-alpha-D-mannosyl-(1->2)-alpha-D-mannosyl-(1->6)-2-phosphoethanolamine-4-R-alpha-D-mannosyl-(1->4)-alpha-D-glucosaminyl]-1-(1-radyl,2-octadecanoyl-sn-glycero-3-phospho)-1D-myo-inositol residue (CHEBI:235441)
- H2O [water]: CHEBI:15377; formula H2O, charge 0; SMILES O
- [protein]-C-terminal carboxyl phosphoethanolamide-glycosylinositol-1-phosphate (deacylinositol-H7): GENERIC:20749; reactive part a 6-[amino acid carboxyl end amidated-6-phosphoethanolamine-alpha-D-mannosyl-(1->2)-alpha-D-mannosyl-(1->6)-2-phosphoethanolamine-alpha-D-mannosyl-(1->4)-alpha-D-glucosaminyl]-1D-myo-inositol-1-phosphate residue (CHEBI:235460)
- 1-radyl-2-octadecanoyl-sn-glycerol [1-radyl,2-stearoyl-sn-glycerol]: CHEBI:235459; formula C21H41O4R, charge 0; SMILES [1*]OC[C@@H](CO)OC(=O)CCCCCCCCCCCCCCCCC
- H(+) [hydron]: CHEBI:15378; formula H, charge 1; SMILES [H+]
Reaction SMILES (left to right): *N[C@@H]([3*])C(=O)NCCOP(=O)([O-])OC[C@H]1O[C@H](O[C@@H]2[C@@H](OC[C@H]3O[C@H](O[C@H]4[C@H](O)[C@@H]([NH3+])[C@@H](O[C@@H]5[C@@H](O)[C@H](O)[C@@H](O)[C@@H](O)[C@H]5OP(=O)([O-])OC[C@H](CO[1*])OC(=O)CCCCCCCCCCCCCCCCC)O[C@@H]4CO)[C@@H](OP(=O)([O-])OCC[NH3+])[C@@H](O)[C@@H]3O[2*])O[C@H](CO)[C@@H](O)[C@@H]2O)[C@@H](O)[C@@H](O)[C@@H]1O.[H]O[H]>>*N[C@@H]([3*])C(=O)NCCOP(=O)([O-])OC[C@H]1O[C@H](O[C@@H]2[C@@H](OC[C@H]3O[C@H](O[C@H]4[C@H](O)[C@@H]([NH3+])[C@@H](O[C@@H]5[C@@H](O)[C@H](O)[C@@H](O)[C@@H](O)[C@H]5OP(=O)([O-])[O-])O[C@@H]4CO)[C@@H](OP(=O)([O-])OCC[NH3+])[C@@H](O)[C@@H]3O[2*])O[C@H](CO)[C@@H](O)[C@@H]2O)[C@@H](O)[C@@H](O)[C@@H]1O.[1*]OC[C@@H](CO)OC(=O)CCCCCCCCCCCCCCCCC.[H+]
Status: approved, chemically balanced.
Gene Ontology function: GO:0140335 GPI anchor phospholipase C activity

Enzymes curated in Swiss-Prot (8 proteins, 4 organisms):
- Homo sapiens (Human): GDPD4, Glycerophosphodiester phosphodiesterase 6 (Q6W3E5; physiological direction left-to-right; by similarity); GDPD5, Glycerophosphodiester phosphodiesterase 2 (Q8WTR4; physiological direction left-to-right; curator inference; PMID:33731436); GDPD2, Glycerophosphodiester phosphodiesterase 3 (Q9HCC8; physiological direction left-to-right; experimental; PMID:28849762)
- Gallus gallus (Chicken): GDPD5, Glycerophosphodiester phosphodiesterase 2 (Q3KTM2; physiological direction left-to-right; curator inference; PMID:23329048)
- Macaca fascicularis (Crab-eating macaque) (Cynomolgus monkey): GDPD4, Glycerophosphodiester phosphodiesterase 6 (Q95JR7; physiological direction left-to-right; by similarity)
- Mus musculus (Mouse): Gdpd4, Glycerophosphodiester phosphodiesterase 6 (Q3TT99; physiological direction left-to-right; by similarity); Gdpd5, Glycerophosphodiester phosphodiesterase 2 (Q640M6; physiological direction left-to-right; by similarity); Gdpd2, Glycerophosphodiester phosphodiesterase 3 (Q9ESM6; physiological direction left-to-right; by similarity)

Literature: PMID:23329048
